Organism: Homo sapiens

Regulation collected from pathway and interaction resources:
- FOXP3 (Forkhead box protein P3) regulates transcription of [this gene product] [HTRIdb; PMID 20554955]
- Transcription factors without a cited paper, each regulates transcription of [this gene product]: E2F4 [PAZAR, RegNetwork, TRED, DoRothEA confidence A]

Intercellular roles and location: intracellular, peripheral, transmembrane, transmembrane predicted

Target: SAYSD1
Identifier: Q9NPB0
Protein name: SAYSvFN domain-containing protein 1